Text mining of the figure suggests these Homo sapiens genes: IL36A, IL33, MYD88, MTOR, PTEN

Caption: Mechanisms of negative regulation mediated by IL-1R8. IL-1R8 is characterized by a single extracellular Ig domain, a transmembrane domain, an intracellular TIR domain and an unusually long tail of 95 residues. The IL-1R8 TIR domain differs from the TIR domains of other ILRs for the substitution of two conserved residues (Ser447 and Tyr536 with Cys222 and Leu305), suggesting unconventional signaling. IL-1R8 inhibits the signalling pathways downstream ILRs and TLRs by competing with the recruitment of MyD88 and IRAK at the TIR domain, thus dampening the signaling pathways involved in NF-κB and JNK activation. In addition, in T, NK and epithelial cells, IL-1R8 negatively regulates the activation of the mTOR pathway. IL-1R8, together with IL-1R5, is part of the signaling receptor of the anti-inflammatory molecule IL-37. The IL-37//IL-1R5//IL-1R8 tripartite complex inhibits MAPK, NF-κB, mTOR, TAK1 and Fyn, and activates STAT3, Mer, PTEN and p62(dok) signalling, thus leading to an anti-inflammatory pathway.
Paper: Negative Regulation of the IL-1 System by IL-1R2 and IL-1R8: Relevance in Pathophysiology and Disease. Domenico Supino, et al. Front Immunol. 2022;13:804641. PMC8861086, F3
Pathway figure: Negative Regulation of the IL-1 System by IL-1R2 and IL-1R8: Relevance in Pathophysiology and Disease
